id4 (ZFIN:ZDB-GENE-051113-208)
Organism: Danio rerio
Type: Gene Ontology causal activity model

Annotated activities:
- id4 acts causally upstream of or within regulation of Wnt signaling pathway (part of heart development) [PMID 26892463]
- id4 acts causally upstream of or within atrioventricular valve development [PMID 26892463]
- id4 acts causally upstream of or within atrioventricular canal development [PMID 26892463]